Metabolism of folates
Nutrition and Female Fertility: An Interdependent Correlation. Erica Silvestris, et al. Front Endocrinol (Lausanne). 2019;10:346. PMC6568019, F2

Metabolism of folates. Folic acid cycle involves the recycling of homocysteine to methionine and contains the methyltetrahydrofolate receptor (MTHFR) necessary for the formation of 5-THF. MTHFR catalyzes the reduction of methylentetrahydrofolate (5,10-methylen-THF) to methyl (5-methyl THF) by donating a methyl group. MS can catalyze the transfer of the methyl group from 5-methyl THF to homocysteine, which generates methionine and THF. The cystathionine-beta synthase pathway allows the formation of cysteine from homocysteine, that is a precursor of glutathione and hypotaurine. Impaired methylation will thus lead to a number of major genetic health problems. DHF, Dihydrofolate reductase; THF, Tetrahydrofolate; MTHFR, Methylene Tetrahydrofolate Reductase; CBS, Cystathionine-beta synthase; Cystathionine lyase.

Automatic matches of the figure's words to Mus musculus gene names (unchecked): Cbs, thf, Mthfr
